Relations of Homo sapiens PDK2 in Comparative Toxicogenomics Database, through Pathway Commons

PDK2 is affected by 17beta-estradiol [PMID 22574217, 31614463]; 2,3,7,8-tetrachlorodibenzodioxine [PMID 16054898, 20959002, 21215274, 21724226, 31520823]; 5-aza-2'-deoxycytidine [PMID 17908484]; Delta(9)-tetrahydrocannabinol [PMID 29691375]; N(alpha)-methyl-L-tryptophan [PMID 31054353]; S-(1,2-dichlorovinyl)-L-cysteine [PMID 35811015]; acrolein [PMID 32699268]; alpha-pinene [PMID 32699268]; atrazine [PMID 22378314]; benzo[a]pyrene [PMID 27901495]; bisphenol A [PMID 29275510, 31601247, 32156529]; bortezomib [PMID 20977926]; cadmium atom [PMID 35301059]; cyclosporin A [PMID 20106945]; endosulfan [PMID 31520823]; fulvestrant [PMID 31601247]; lipopolysaccharide [PMID 35811015]; ozone [PMID 32699268, 35430440]; paracetamol [PMID 25704631, 29067470]; perfluorooctanoic acid [PMID 37738295]; potassium dichromate [PMID 11678601]; quercetin [PMID 15309432, 30152185]; silicon dioxide [PMID 25895662]; sodium arsenite [PMID 23648393]; sunitinib [PMID 31533062].
PDK2 is affected by thapsigargin [PMID 22378314]; tunicamycin [PMID 22378314]; urethane [PMID 28818685]; vanadyl sulfate [PMID 16330358]; volatile organic compound [PMID 32699268].